A human disease entry

Genes:
* TGFBI (transforming growth factor beta induced)

Name of this disease: Lattice corneal dystrophies
KEGG disease H00956
Category: Nervous system disease

Lattice corneal dystrophy (LCD), the most common of the stromal corneal dystrophies, is an autosomal dominant dystrophy with variable expression. Clinical findings include the presence of a linear network of subepithelial opacities (lattice lines). LCD associated with the mutations in the TGFBI gene has been reported.

Classification:
* Human diseases in ICD-11 classification > 09 Diseases of the visual system > Disorders of the eyeball anterior segment > Disorders of the cornea > 9A70  Hereditary corneal dystrophies

Cross-references:
* ICD-11: 9A70.Y
* MeSH: C537881 C563923
* OMIM: 122200 608471

References:
* Klintworth GK. Corneal dystrophies. Orphanet J Rare Dis 4:7 (2009) PMID:19236704 [description, gene]
* Poulaki V and Colby K. Genetics of anterior and stromal corneal dystrophies. Semin Ophthalmol 23:9-17 (2008) PMID:18214787 [description, gene]
* Pieramici SF and Afshari NA. Genetics of corneal dystrophies: the evolving landscape. Curr Opin Ophthalmol 17:361-6 (2006) PMID:16900028 [description, gene]
* Aldave AJ et al. Lattice corneal dystrophy associated with the Ala546Asp and Pro551Gln missense changes in the TGFBI gene. Am J Ophthalmol 138:772-81 (2004) doi:10.1016/j.ajo.2004.06.021
